Treatment of anemia associated with chronic kidney disease with the HIF prolyl hydroxylase inhibitor enarodustat: A review of the evidence
Treatment of anemia associated with chronic kidney disease with the HIF prolyl hydroxylase inhibitor enarodustat: A review of the evidence. Ryo Fujikawa, et al. Ther Apher Dial. 2022 Aug;26(4):679-693. PMC9539985, F1

Hypoxia‐inducible factor (HIF) pathway and roles of HIF in erythropoiesis and iron metabolism. Figure modified from fig. 3 in Koury et al. and fig. 1 in Sugahara et al. HIF‐PHi, hypoxia‐inducible factor prolyl hydroxylase inhibitor; pVHL, von Hippel–Lindau protein; Ub, ubiquitin; EPO, erythropoietin; TF, transferrin; Dcytb, duodenal cytochrome b; DMT1, divalent metal transporter 1; FPN, ferroportin

Candidate Mus musculus genes, from OCR of the figure and alias matching: oh, H2, Epo
